Curated chemical-gene interactions, Comparative Toxicogenomics Database
Organism: Homo sapiens

Interactions in context:
- the compound inhibits the reaction [SLC22A2 protein results in increased uptake of 4-(4-dimethylaminostyryl)-1-methylpyridinium] (PMID 21599003)

Compound: Dexfenfluramine (MeSH D020372)
